Putative cysteine synthase (MCY1, YGR012W, UniProt P53206); also called CSase, O-acetylserine (thiol)-lyase, OAS-TL, O-acetylserine sulfhydrylase

Organism: Saccharomyces cerevisiae S288C
EC: 2.5.1.47
General function: Involved in cysteine biosynthetic process from serine
Specific function: O(3)-acetyl-L-serine + H(2)S = L-cysteine + acetate

Reactions
Hydrogen sulfide + O-acetyl-L-serine <=> L-Cysteine + Acetic acid + hydron
L-Cysteine => hydron + Hydrogen sulfide + 2-Aminoacrylic acid
O-acetyl-L-serine + Hydrogen sulfide => Acetic acid + hydron + L-Cysteine

Pathways
Selenocompound metabolism (PW002472); Sulfur metabolism (PW002483); Cysteine and methionine metabolism (ec00270); Selenocompound metabolism (ec00450); Sulfur metabolism (ec00920)

Metabolites
L-Cysteine; Acetic acid; Sulfide; O-acetyl-L-serine; Hydrogen sulfide; hydron; 2-Aminoacrylic acid

Gene Ontology
Function: catalytic activity; binding; cofactor binding; pyridoxal phosphate binding
Process: metabolic process; cellular metabolic process; cellular amino acid and derivative metabolic process; cellular amino acid metabolic process; serine family amino acid metabolic process; L-serine metabolic process; cysteine biosynthetic process from serine

References
PMID 9290212, PMID 9169869, PMID 14562106